MNXR162602: RNTR2 2

Reaction: GTP (MNXM1103553) + FMNH2 (MNXM1107623) + 2 H(+) (MNXM1) = FMN (MNXM1364147) + dGTP (MNXM344) + H2O (WATER)
Mass and charge balanced.
Compounds:
- GTP (MNXM1103553; chebi:37565), C10H12N5O14P3, charge -4, SMILES NC1=NC2=C(N=CN2[C@@H]2O[C@H](COP(=O)([O-])OP(=O)([O-])OP(=O)([O-])[O-])[C@@H](O)[C@H]2O)C(=O)N1
- FMNH2 (MNXM1107623; chebi:57618), C17H21N4O9P, charge -2, SMILES CC1=C(C)C=C2C(=C1)NC1=C(NC(=O)NC1=O)N2C[C@H](O)[C@H](O)[C@H](O)COP(=O)([O-])[O-]
- H(+) (MNXM1; mnx:PROTON), H, charge 1, SMILES [H+]
- FMN (MNXM1364147; chebi:17621), C17H21N4O9P, charge 0, SMILES CC1=C(C)C=C2C(=C1)N=C1C(=O)NC(=O)N=C1N2C[C@H](O)[C@H](O)[C@H](O)COP(=O)(O)O
- dGTP (MNXM344; chebi:61429), C10H12N5O13P3, charge -4, SMILES NC1=NC2=C(N=CN2[C@H]2C[C@H](O)[C@@H](COP(=O)([O-])OP(=O)([O-])OP(=O)([O-])[O-])O2)C(=O)N1
- H2O (WATER; mnx:WATER), H2O, charge 0, SMILES [H]O[H]

The same reaction in each source database:
- BiGG RNTR2_2 (RNTR2 2): DGTP C10H12N5O13P3 + FMN C17H19N4O9P + H2O H2O = Reduced FMN + GTP C10H12N5O14P3
